Pathway figure: PI3K signaling in normal neural function and LTP induction
Paper: The Phosphatidylinositol 3-Kinase/mTor Pathway as a Therapeutic Target for Brain Aging and Neurodegeneration. David Heras-Sandoval, et al. Pharmaceuticals (Basel). 2011 Aug;4(8):1070-1087. PMC4058660, F1
